iEC1356_Bl21DE3: Oxidative Phosphorylation
Organism: Escherichia coli BL21(DE3)
54 reactions and 99 genes.
The model file names no subsystems; reactions are grouped by the subsystem or pathway that their identifiers have in BiGG, VMH, KEGG or MetaCyc, so a group may be only a fragment of its pathway.

1. ATP synthase (four protons for one ATP) (periplasm) (ATPS4rpp), EC 3.6.3.14
   ADP [cytosol] + 4 H+ [periplasm] + Phosphate [cytosol] <-> ATP [cytosol] + H2O [cytosol] + 3 H+ [cytosol]
   Genes: ((ECD_RS18900 and ECD_RS18905 and ECD_RS18910) and (atpC [ECD_RS18875] and ECD_RS18880 and ECD_RS18885 and ECD_RS18890 and ECD_RS18895) and ECD_RS18915) or ((ECD_RS18900 and ECD_RS18905 and ECD_RS18910) and (atpC [ECD_RS18875] and ECD_RS18880 and ECD_RS18885 and ECD_RS18890 and ECD_RS18895))

2. Gamma-butyrobetainyl-CoA: carnitine CoA transferase (CRNBTCT), EC 2.8.3.21
   Gamma-butyrobetainyl-CoA + L-Carnitine <-> L-Carnitinyl-CoA + Gamma-butyrobetaine  (cytosol)
   Genes: CaiB [ECD_00042]

3. Crotonobetainyl-CoA: carnitine CoA transferase (CRNCBCT), EC 2.8.3.21
   L-Carnitine + Crotonobetainyl-CoA <-> L-Carnitinyl-CoA + Crotonobetaine  (cytosol)
   Genes: CaiB [ECD_00042]

4. Carnitine-CoA racemase (CRNCAR), EC 5.1.1
   L-Carnitinyl-CoA <-> D-carnitinyl-CoA  (cytosol)
   Genes: ECD_RS00210

5. Carnityl-CoA dehydratse (CRNCDH), EC 4.2.1.149
   L-Carnitinyl-CoA <-> Crotonobetainyl-CoA + H2O  (cytosol)
   Genes: ECD_RS00210

6. Crotonobetaine-CoA Ligase (CTBTCAL2)
   ATP + Coenzyme A + Crotonobetaine -> ADP + Crotonobetainyl-CoA + Phosphate  (cytosol)
   Genes: ECD_RS00215

7. Cytochrome oxidase bd (ubiquinol-8: 2 protons) (periplasm) (CYTBDpp)
   2 H+ [cytosol] + 0.5 O2 [cytosol] + Ubiquinol-8 [cytosol] -> H2O [cytosol] + 2 H+ [periplasm] + Ubiquinone-8 [cytosol]
   Genes: (ECD_RS05210 and ECD_RS05215) or (ECD_RS03565 and ECD_RS03570)

8. Cytochrome oxidase bo3 (ubiquinol-8: 4 protons) (periplasm) (CYTBO3_4pp)
   4 H+ [cytosol] + 0.5 O2 [cytosol] + Ubiquinol-8 [cytosol] -> H2O [cytosol] + 4 H+ [periplasm] + Ubiquinone-8 [cytosol]
   Genes: ECD_RS01990 and ECD_RS01995 and ECD_RS02000 and ECD_RS02005

9. D-Carnitine-CoA Ligase (CRNDCAL2)
   ATP + Coenzyme A + D-Carnitine -> ADP + D-carnitinyl-CoA + Phosphate  (cytosol)
   Genes: ECD_RS00215

10. Carnitine-CoA Ligase (CRNCAL2)
   ATP + Coenzyme A + L-Carnitine -> ADP + L-Carnitinyl-CoA + Phosphate  (cytosol)
   Genes: ECD_RS00215

11. Formate dehydrogenase (quinone-8) (periplasm) (FDH4pp)
   Formate [periplasm] + 2 H+ [cytosol] + Ubiquinone-8 [cytosol] -> CO2 [periplasm] + H+ [periplasm] + Ubiquinol-8 [cytosol]
   Genes: (ECD_RS19790 and ECD_RS19795 and FdoG [ECD_03779]) or (FdnG [ECD_01432] and ECD_RS07630 and ECD_RS07635)

12. Glycerol-3-phosphate dehydrogenase (ubiquinone-8) (G3PD5)
   Glycerol 3-phosphate + Ubiquinone-8 -> Dihydroxyacetone phosphate + Ubiquinol-8  (cytosol)
   Genes: (ECD_RS11245 and ECD_RS11250 and ECD_RS11255) or ECD_RS17095

13. Hydrogenase (ubiquinone-8: 2 protons) (periplasm) (HYD1pp)
   Hydrogen [cytosol] + 2 H+ [cytosol] + Ubiquinone-8 [cytosol] -> 2 H+ [periplasm] + Ubiquinol-8 [cytosol]
   Genes: (ECD_RS05180 and ECD_RS05185 and ECD_RS05190) or (ECD_RS14925 and ECD_RS14930 and ECD_RS14935 and ECD_RS14940) or (ECD_RS13410 and ECD_RS13415 and hycE [ECD_RS13420] and hycD [ECD_RS13425] and ECD_RS13430 and ECD_RS13435)

14. L-Lactate dehydrogenase (ubiquinone) (L_LACD2_copy1), EC 1.1.2.3
   L-Lactate + Ubiquinone-8 -> Pyruvate + Ubiquinol-8  (cytosol)
   Genes: lldD [ECD_RS18105] or (ECD_RS01385 and ECD_RS01390 and ECD_RS01395)

15. Pyruvate oxidase (POX)
   H2O + Pyruvate + Ubiquinone-8 -> Acetate + CO2 + Ubiquinol-8  (cytosol)
   Genes: ECD_RS04655

16. Glucose dehydrogenase (ubiquinone-8 as acceptor) (periplasm) (GLCDpp)
   D-Glucose [periplasm] + H2O [periplasm] + Ubiquinone-8 [cytosol] -> D-Gluconate [periplasm] + H+ [periplasm] + Ubiquinol-8 [cytosol]
   Genes: ECD_RS00645 or ECD_RS04330

17. D-lactate dehydrogenase (LDH_D2)
   D-Lactate + Ubiquinone-8 -> Pyruvate + Ubiquinol-8  (cytosol)
   Genes: ECD_RS10695

18. Nitrate reductase (Ubiquinol-8) (periplasm) (NO3R1pp)
   2 H+ [cytosol] + Nitrate [cytosol] + Ubiquinol-8 [cytosol] -> H2O [cytosol] + 2 H+ [periplasm] + Nitrite [cytosol] + Ubiquinone-8 [cytosol]
   Genes: (ECD_RS07580 and ECD_RS07585 and ECD_RS07590 and ECD_RS07595) or (ECD_RS06415 and ECD_RS06420 and ECD_RS06425 and ECD_RS06430)

19. Nitrite Reductase (NADH) (NTRIR2x), EC 1.7.1.4, 1.7.1.15
   5 H+ + 3 Nicotinamide adenine dinucleotide - reduced + Nitrite -> 2 H2O + 3 Nicotinamide adenine dinucleotide + Ammonium  (cytosol)
   Genes: ECD_RS16785 and ECD_RS16790

20. NADH dehydrogenase (ubiquinone-8 ) (NADH5)
   H+ + Nicotinamide adenine dinucleotide - reduced + Ubiquinone-8 -> Nicotinamide adenine dinucleotide + Ubiquinol-8  (cytosol)
   Genes: ECD_RS05885

21. NADH dehydrogenase (ubiquinone-8 & 3 protons) (periplasm) (NADH16pp), EC 1.6.5.3
   4 H+ [cytosol] + Nicotinamide adenine dinucleotide - reduced [cytosol] + Ubiquinone-8 [cytosol] -> 3 H+ [periplasm] + Nicotinamide adenine dinucleotide [cytosol] + Ubiquinol-8 [cytosol]
   Genes: ECD_RS11415 and ECD_RS11420 and ECD_RS11425 and ECD_RS11430 and ECD_RS11435 and ECD_RS11440 and ECD_RS11445 and ECD_RS11450 and ECD_RS11455 and ECD_RS11460 and ECD_RS11465 and ECD_RS11470 and ECD_RS11475

22. NADPH Quinone Reductase (Ubiquinone-8) (NADPHQR2)
   H+ + Nicotinamide adenine dinucleotide phosphate - reduced + Ubiquinone-8 -> Nicotinamide adenine dinucleotide phosphate + Ubiquinol-8  (cytosol)
   Genes: ECD_RS15090

23. NAD transhydrogenase (NADTRHD), EC 1.6.1.3, 1.6.1.2, 1.6.1.1
   Nicotinamide adenine dinucleotide + Nicotinamide adenine dinucleotide phosphate - reduced -> Nicotinamide adenine dinucleotide - reduced + Nicotinamide adenine dinucleotide phosphate  (cytosol)
   Genes: ECD_RS20170 or (ECD_RS08250 and ECD_RS08255)

24. Polyphosphate kinase (PPK2)
   ATP + Diphosphate <-> ADP + Inorganic triphosphate  (cytosol)
   Genes: ECD_RS12435

25. Polyphosphate kinase (PPK)
   ATP + Phosphate <-> ADP + Diphosphate  (cytosol)
   Genes: ECD_RS12435

26. Quinol monooxygenase (Ubiquinol-8) (QMO2)
   2 O2 + Ubiquinol-8 -> 2 H+ + 2 Superoxide anion + Ubiquinone-8  (cytosol)
   Genes: ECD_RS15095

27. Succinate dehydrogenase (irreversible) (SUCDi)
   Ubiquinone-8 + Succinate -> Fumarate + Ubiquinol-8  (cytosol)
   Genes: sdhC [ECD_RS03500] and ECD_RS03505 and ECD_RS03510 and sdhB [ECD_RS03515]

28. NAD(P) transhydrogenase (periplasm) (THD2pp), EC 1.6.1.1
   2 H+ [periplasm] + Nicotinamide adenine dinucleotide - reduced [cytosol] + Nicotinamide adenine dinucleotide phosphate [cytosol] -> 2 H+ [cytosol] + Nicotinamide adenine dinucleotide [cytosol] + Nicotinamide adenine dinucleotide phosphate - reduced [cytosol]
   Genes: ECD_RS08250 and ECD_RS08255

29. Thioredoxin reductase (NADPH) (TRDR), EC 1.8.1.9, 1.6.4.5
   H+ + Nicotinamide adenine dinucleotide phosphate - reduced + Oxidized thioredoxin -> Nicotinamide adenine dinucleotide phosphate + Reduced thioredoxin  (cytosol)
   Genes: (ECD_RS19125 and ECD_RS04745) or (ECD_RS04745 and ECD_RS12890)

30. L-Lactate dehydrogenase (ubiquinone) (L_LACD2_copy2), EC 1.1.2.3
   L-Lactate + Ubiquinone-8 -> Pyruvate + Ubiquinol-8  (cytosol)
   Genes: lldD [ECD_RS18105]

31. Cytochrome oxidase bd (menaquinol-8: 2 protons) (periplasm) (CYTBD2pp)
   2 H+ [cytosol] + Menaquinol 8 [cytosol] + 0.5 O2 [cytosol] -> H2O [cytosol] + 2 H+ [periplasm] + Menaquinone 8 [cytosol]
   Genes: ECD_RS05210 and ECD_RS05215

32. Formate Dehydrogenase (menaquinone-8) (periplasm) (FDH5pp)
   Formate [periplasm] + 2 H+ [cytosol] + Menaquinone 8 [cytosol] -> CO2 [periplasm] + H+ [periplasm] + Menaquinol 8 [cytosol]
   Genes: (FdnG [ECD_01432] and ECD_RS07630 and ECD_RS07635) or (ECD_RS19790 and ECD_RS19795 and FdoG [ECD_03779])

33. Dimethyl sulfoxide reductase (Menaquinol 8) (DMSOR1)
   Dimethyl sulfoxide + Menaquinol 8 -> Dimethyl sulfide + H2O + Menaquinone 8  (cytosol)
   Genes: (ECD_RS08170 and ECD_RS08175 and ECD_RS08180 and ECD_RS08185) or (ECD_RS04775 and ECD_RS04780 and ECD_RS04785)

34. Glycerol-3-phosphate dehydrogenase (menaquinone-8) (G3PD6)
   Glycerol 3-phosphate + Menaquinone 8 -> Dihydroxyacetone phosphate + Menaquinol 8  (cytosol)
   Genes: ECD_RS11245 and ECD_RS11250 and ECD_RS11255

35. Dimethyl sulfoxide reductase (Menaquinol 8) (periplasm) (DMSOR1pp)
   Dimethyl sulfoxide [periplasm] + Menaquinol 8 [cytosol] -> Dimethyl sulfide [periplasm] + H2O [periplasm] + Menaquinone 8 [cytosol]
   Genes: ECD_RS09695 and ECD_RS09700

36. Hydrogenase (menaquinone8: 2 protons) (periplasm) (HYD2pp)
   Hydrogen [cytosol] + 2 H+ [cytosol] + Menaquinone 8 [cytosol] -> 2 H+ [periplasm] + Menaquinol 8 [cytosol]
   Genes: (ECD_RS05180 and ECD_RS05185 and ECD_RS05190) or (ECD_RS14925 and ECD_RS14930 and ECD_RS14935 and ECD_RS14940)

37. Nitrate reductase (Menaquinol-8) (periplasm) (NO3R2pp)
   2 H+ [cytosol] + Menaquinol 8 [cytosol] + Nitrate [cytosol] -> H2O [cytosol] + 2 H+ [periplasm] + Menaquinone 8 [cytosol] + Nitrite [cytosol]
   Genes: (ECD_RS07580 and ECD_RS07585 and ECD_RS07590 and ECD_RS07595) or (ECD_RS06415 and ECD_RS06420 and ECD_RS06425 and ECD_RS06430)

38. L-Lactate dehydrogenase (menaquinone) (L_LACD3_copy1), EC 1.1.2.3
   L-Lactate + Menaquinone 8 -> Menaquinol 8 + Pyruvate  (cytosol)
   Genes: lldD [ECD_RS18105] or (ECD_RS01385 and ECD_RS01390 and ECD_RS01395)

39. Quinol monooxygenase (menaquinol 8) (QMO3)
   Menaquinol 8 + 2 O2 -> 2 H+ + Menaquinone 8 + 2 Superoxide anion  (cytosol)
   Genes: ECD_RS15095

40. NADH dehydrogenase (menaquinone-8 & 0 protons) (NADH10)
   H+ + Menaquinone 8 + Nicotinamide adenine dinucleotide - reduced -> Menaquinol 8 + Nicotinamide adenine dinucleotide  (cytosol)
   Genes: ECD_RS05885

41. Trimethylamine N-oxide reductase (menaquinol 8) (periplasm) (TMAOR1pp)
   H+ [periplasm] + Menaquinol 8 [cytosol] + Trimethylamine N-oxide [periplasm] -> H2O [periplasm] + Menaquinone 8 [cytosol] + Trimethylamine [periplasm]
   Genes: (ECD_RS05305 and ECD_RS05310) or (ECD_RS09695 and ECD_RS09700)

42. NADH dehydrogenase (menaquinone-8 & 3 protons) (periplasm) (NADH17pp), EC 1.6.5.3
   4 H+ [cytosol] + Menaquinone 8 [cytosol] + Nicotinamide adenine dinucleotide - reduced [cytosol] -> 3 H+ [periplasm] + Menaquinol 8 [cytosol] + Nicotinamide adenine dinucleotide [cytosol]
   Genes: ECD_RS11415 and ECD_RS11420 and ECD_RS11425 and ECD_RS11430 and ECD_RS11435 and ECD_RS11440 and ECD_RS11445 and ECD_RS11450 and ECD_RS11455 and ECD_RS11460 and ECD_RS11465 and ECD_RS11470 and ECD_RS11475

43. Trimethylamine N-oxide reductase (menaquinol 8) (TMAOR1)
   H+ + Menaquinol 8 + Trimethylamine N-oxide -> H2O + Menaquinone 8 + Trimethylamine  (cytosol)
   Genes: (ECD_RS04775 and ECD_RS04780 and ECD_RS04785) or (ECD_RS08170 and ECD_RS08175 and ECD_RS08180 and ECD_RS08185)

44. NADPH Quinone Reductase (Menaquinone-8) (NADPHQR3)
   H+ + Menaquinone 8 + Nicotinamide adenine dinucleotide phosphate - reduced -> Menaquinol 8 + Nicotinamide adenine dinucleotide phosphate  (cytosol)
   Genes: ECD_RS15090

45. L-Lactate dehydrogenase (menaquinone) (L_LACD3_copy2), EC 1.1.2.3
   L-Lactate + Menaquinone 8 -> Menaquinol 8 + Pyruvate  (cytosol)
   Genes: lldD [ECD_RS18105]

46. Dimethyl sulfoxide reductase (Demethylmenaquinol 8) (DMSOR2)
   2-Demethylmenaquinol 8 + Dimethyl sulfoxide -> 2-Demethylmenaquinone 8 + Dimethyl sulfide + H2O  (cytosol)
   Genes: ECD_RS04775 and ECD_RS04780 and ECD_RS04785

47. Glycerol-3-phosphate dehydrogenase (demethylmenaquinone-8) (G3PD7), EC 1.1.99.5
   2-Demethylmenaquinone 8 + Glycerol 3-phosphate -> 2-Demethylmenaquinol 8 + Dihydroxyacetone phosphate  (cytosol)
   Genes: ECD_RS11245 and ECD_RS11250 and ECD_RS11255

48. Dimethyl sulfoxide reductase (Demethylmenaquinol 8) (periplasm) (DMSOR2pp)
   2-Demethylmenaquinol 8 [cytosol] + Dimethyl sulfoxide [periplasm] -> 2-Demethylmenaquinone 8 [cytosol] + Dimethyl sulfide [periplasm] + H2O [periplasm]
   Genes: ECD_RS09695 and ECD_RS09700

49. Hydrogenase (Demethylmenaquinone-8: 2 protons) (periplasm) (HYD3pp), EC 1.18.99.1
   2-Demethylmenaquinone 8 [cytosol] + Hydrogen [cytosol] + 2 H+ [cytosol] -> 2-Demethylmenaquinol 8 [cytosol] + 2 H+ [periplasm]
   Genes: (ECD_RS05180 and ECD_RS05185 and ECD_RS05190) or (ECD_RS14925 and ECD_RS14930 and ECD_RS14935 and ECD_RS14940)

50. Trimethylamine N-oxide reductase (demethylmenaquinol 8) (TMAOR2)
   2-Demethylmenaquinol 8 + H+ + Trimethylamine N-oxide -> 2-Demethylmenaquinone 8 + H2O + Trimethylamine  (cytosol)
   Genes: ECD_RS04775 and ECD_RS04780 and ECD_RS04785

51. NADH dehydrogenase (demethylmenaquinone-8 & 0 protons) (NADH9)
   2-Demethylmenaquinone 8 + H+ + Nicotinamide adenine dinucleotide - reduced -> 2-Demethylmenaquinol 8 + Nicotinamide adenine dinucleotide  (cytosol)
   Genes: ECD_RS05885

52. Trimethylamine N-oxide reductase (demethylmenaquinol 8) (periplasm) (TMAOR2pp)
   2-Demethylmenaquinol 8 [cytosol] + H+ [periplasm] + Trimethylamine N-oxide [periplasm] -> 2-Demethylmenaquinone 8 [cytosol] + H2O [periplasm] + Trimethylamine [periplasm]
   Genes: (ECD_RS05305 and ECD_RS05310) or (ECD_RS09695 and ECD_RS09700)

53. NADPH Quinone Reductase (2-Demethylmenaquinone-8) (NADPHQR4)
   2-Demethylmenaquinone 8 + H+ + Nicotinamide adenine dinucleotide phosphate - reduced -> 2-Demethylmenaquinol 8 + Nicotinamide adenine dinucleotide phosphate  (cytosol)
   Genes: ECD_RS15090

54. NADH dehydrogenase (demethylmenaquinone-8 & 3 protons) (periplasm) (NADH18pp), EC 1.6.5.3
   2-Demethylmenaquinone 8 [cytosol] + 4 H+ [cytosol] + Nicotinamide adenine dinucleotide - reduced [cytosol] -> 2-Demethylmenaquinol 8 [cytosol] + 3 H+ [periplasm] + Nicotinamide adenine dinucleotide [cytosol]
   Genes: ECD_RS11415 and ECD_RS11420 and ECD_RS11425 and ECD_RS11430 and ECD_RS11435 and ECD_RS11440 and ECD_RS11445 and ECD_RS11450 and ECD_RS11455 and ECD_RS11460 and ECD_RS11465 and ECD_RS11470 and ECD_RS11475

Genes: ECD_RS18900, ECD_RS18905, ECD_RS18910, atpC, ECD_RS18880, ECD_RS18885, ECD_RS18890, ECD_RS18895, ECD_RS18915, CaiB, ECD_RS05210, ECD_RS05215, ECD_RS03565, ECD_RS03570, ECD_RS01990, ECD_RS01995, ECD_RS02000, ECD_RS02005, ECD_RS00215, ECD_RS08170, ECD_RS08175, ECD_RS08180, ECD_RS08185, ECD_RS04775, ECD_RS04780, ECD_RS04785, ECD_RS09695, ECD_RS09700, ECD_RS00210, ECD_RS19790, ECD_RS19795, FdoG, FdnG, ECD_RS07630, ECD_RS07635, ECD_RS11245, ECD_RS11250, ECD_RS11255, ECD_RS17095, ECD_RS05180, ECD_RS05185, ECD_RS05190, ECD_RS14925, ECD_RS14930, ECD_RS14935, ECD_RS14940, ECD_RS13410, ECD_RS13415, hycE, hycD, ECD_RS13430, ECD_RS13435, lldD, ECD_RS01385, ECD_RS01390, ECD_RS01395, ECD_RS00645, ECD_RS04330, ECD_RS10695, ECD_RS07580, ECD_RS07585, ECD_RS07590, ECD_RS07595, ECD_RS06415, ECD_RS06420, ECD_RS06425, ECD_RS06430, ECD_RS05885, ECD_RS16785, ECD_RS16790, ECD_RS11415, ECD_RS11420, ECD_RS11425, ECD_RS11430, ECD_RS11435, ECD_RS11440, ECD_RS11445, ECD_RS11450, ECD_RS11455, ECD_RS11460, ECD_RS11465, ECD_RS11470, ECD_RS11475, ECD_RS15090, ECD_RS20170, ECD_RS08250, ECD_RS08255, ECD_RS12435, ECD_RS04655, ECD_RS15095, ECD_RS05305, ECD_RS05310, sdhC, ECD_RS03505, ECD_RS03510, sdhB, ECD_RS19125, ECD_RS04745, ECD_RS12890